Enzyme class EC 1.3.98.-: Oxidoreductases > Acting on the CH-CH group of donors > With other, known, acceptors

Members:

- EC 1.3.98.1: dihydroorotate oxidase (fumarate). (S)-dihydroorotate + fumarate = orotate + succinate
- EC 1.3.98.2: Transferred entry: 1.3.4.1 (fumarate reductase (CoM/CoB))
- EC 1.3.98.3: coproporphyrinogen dehydrogenase. coproporphyrinogen III + 2 S-adenosyl-L-methionine = protoporphyrinogen IX + 2 5'-deoxyadenosine + 2 L-methionine + 2 CO2
- EC 1.3.98.4: 5a,11a-dehydrotetracycline reductase. tetracycline + oxidized coenzyme F420-(gamma-L-Glu)(n) + H(+) = 5a,11a-dehydrotetracycline + reduced coenzyme F420-(gamma-L-Glu)(n)
- EC 1.3.98.5: hydrogen peroxide-dependent heme synthase. Fe-coproporphyrin III + 2 H2O2 + 2 H(+) = heme b + 2 CO2 + 4 H2O
- EC 1.3.98.6: AdoMet-dependent heme synthase. Fe-coproporphyrin III + 2 S-adenosyl-L-methionine = heme b + 2 5'-deoxyadenosine + 2 L-methionine + 2 CO2
- EC 1.3.98.7: [mycofactocin precursor peptide]-tyrosine decarboxylase. [mycofactocin precursor peptide]-C-terminal glycyl-L-valyl-L-tyrosine + S-adenosyl-L-methionine = [mycofactocin precursor peptide]-C-terminal glycyl-N-{[2-(4-hydroxyphenyl)ethenyl]-3-methylbutanamide} + 5'-deoxyadenosine + L-methionine + CO2
